SLC30A7 (Homo sapiens): relations recorded in Comparative Toxicogenomics Database
Pathway Commons computed the links between genes from records about chemicals. Many just mean that two genes share a chemical or a treatment in the cited papers.

SLC30A7 changes the state of CASP1 [PMID 35607288]; GSDMD [PMID 35607288]; IL18 [PMID 35607288]; IL1B [PMID 35607288].
SLC30A7 has its state changed by OGA.
SLC30A7 is affected by 17beta-hydroxy-17-methylestra-4,9,11-trien-3-one [PMID 16751804]; 17beta-hydroxy-5alpha-androstan-3-one [PMID 29581250]; CGP 52608 [PMID 28238834]; N(alpha)-methyl-L-tryptophan [PMID 31054353]; N,N,N',N'-tetrakis(2-pyridylmethyl)ethylenediamine [PMID 15276077, 17068819, 19720134]; Resveratrol [PMID 23557933]; Zinc deficiency [PMID 19071009, 19720134]; aflatoxin B1 [PMID 27153756]; aristolochic acid A [PMID 33212167]; benzo[a]pyrene diol epoxide I [PMID 19150397]; chloropicrin [PMID 26352163]; cisplatin [PMID 27392435, 27594783, 30871063]; colforsin daropate hydrochloride [PMID 16751804]; cyclosporin A [PMID 20106945, 21632981, 27989131]; diethylstilbestrol [PMID 36621641]; doxorubicin [PMID 29803840]; enzyme inhibitor [PMID 23301498]; ivermectin [PMID 32959892]; methyl methanesulfonate [PMID 23649840]; nickel atom [PMID 24768652]; ochratoxin A [PMID 19720134]; paracetamol [PMID 21420995]; tunicamycin [PMID 22378314]; valproic acid [PMID 29154799]; vorinostat [PMID 27188386].
SLC30A7 is affected by zidovudine [PMID 24292225]; zinc dichloride [PMID 20392624].
SLC30A7 is in a complex with RORA.